Smad-mediatedregulation of microRNA biosynthesis
Smad-mediatedregulation of microRNA biosynthesis. Matthew T. Blahna, et al. FEBS Lett. ;586(14):1906-1912. PMC4429768, Figure 2

Smad-mediated regulation of miRNAs can be classified into two mechanisms: (i) transcriptional regulation of miRNAs by Smads largely resembles the canonical TGF-β signaling pathway. Signal transduction leads to phosphorylation of an R-Smad, which induces the formation of an R-Smad/co-Smad heterodimer. This complex is imported into the nucleus, binds the SBE and regulates, either positively or negatively, the transcription ofmiRNA genes. The pri-miRNAs then undergoes normal miRNA processing. (ii) Post-transcriptional regulation of miRNA biogenesis acts on pri-miRNA in the nucleus. Phosphorylation of an R-Smad induces nuclear localization. In the nucleus, R-Smad recognizes and binds anSBE-like sequence localized in the stem region of the pri-miRNA, and recruits the Drosha/DGCR8 microprocessor complex to the pri-miRNA. The microprocessor then promotes efficient processing of the pri-miRNA into pre-miRNA.

Candidate Homo sapiens genes, from OCR of the figure and alias matching: BMP5, DGCR8, BMP2, BMP10, GDF1, BMP3, BMP4, TGFB1, TGFB2, GDF2, DROSHA, BMP15, BMP7, TGFB3, GDF5, BMP8A, BMP8B, BMP1, GDF6, BMP6, GDF3, GDF7
